One subsystem of iEKO11_1354, a genome-scale metabolic model of Escherichia coli KO11FL: 7 reactions and 5 genes.

reaction | equation | compartment | EC | gene rule | PMID
Tartrate facilitated transport periplasm | L-tartrate [periplasm] <-> L-tartrate [cytosol] | several | - | - | -
4 hydroxyphenylacetate transport in via proton symport periplasm | 4-Hydroxyphenylacetate [periplasm] + H+ [periplasm] -> 4-Hydroxyphenylacetate [cytosol] + H+ [cytosol] | several | - | EKO11_3966 | -
Aminoimidazole riboside facilitated transport periplasm | Aminoimidazole-riboside [periplasm] <-> Aminoimidazole-riboside [cytosol] | several | - | - | -
L cystine uptake via ABC system periplasm | ATP [cytosol] + L Cystine [periplasm] + H2O [cytosol] -> ADP [cytosol] + L Cystine [cytosol] + H+ [cytosol] + Phosphate [cytosol] | several | 3.6.3.21 | - | -
Oxaloacetate transport via proton symport 2 H  periplasm | 2 H+ [periplasm] + Oxaloacetate [periplasm] -> 2 H+ [cytosol] + Oxaloacetate [cytosol] | several | - | EKO11_0211 | -
Cellobiose transport via PEPPyr  periplasm | Cellobiose [periplasm] + Phosphoenolpyruvate [cytosol] -> Cellobiose 6 phosphate [cytosol] + Pyruvate [cytosol] | several | - | EKO11_2281 and EKO11_2280 and EKO11_2279 | -
Salicin transport via PEPPyr  periplasm | Phosphoenolpyruvate [cytosol] + Salicin [periplasm] -> Pyruvate [cytosol] + Salicin 6-phosphate [cytosol] | several | - | EKO11_2281 and EKO11_2280 and EKO11_2279 | -

Subsystem: Transport Inner Membrane